One subsystem of iCBG21FR (BioModels MODEL2102050001), a genome-scale metabolic model of Corynebacterium glutamicum ATCC 13032: 18 reactions and 21 genes.

1. Anthranilate synthase, EC 4.1.3.27
   L-Glutamine + Chorismate -> L-Glutamate + Pyruvate + Anthranilate + H+  (cytosol)
   Genes: lcl_NC_006958_1_prot_WP_003855178_1_2900 or (lcl_NC_006958_1_prot_WP_003855176_1_2899 and lcl_NC_006958_1_prot_WP_011015581_1_2898) or (lcl_NC_006958_1_prot_WP_003855178_1_2900 and lcl_NC_006958_1_prot_WP_011015581_1_2898)
   Rhea 21734, 21733; KEGG R00986; MetaNetX MNXR95843

2. Anthranilate phosphoribosyltransferase, EC 2.4.2.18
   5-Phospho-alpha-D-ribose 1-diphosphate + Anthranilate -> Diphosphate + N-(5-Phospho-D-ribosyl)anthranilate  (cytosol)
   Genes: lcl_NC_006958_1_prot_WP_003855176_1_2899 or lcl_NC_006958_1_prot_WP_003855178_1_2900
   Rhea 11771, 11770; KEGG R01073; MetaNetX MNXR95842

3. Phosphoribosylanthranilate isomerase (irreversible), EC 5.3.1.24
   N-(5-Phospho-D-ribosyl)anthranilate -> 1-(2-Carboxyphenylamino)-1-deoxy-D-ribulose 5-phosphate  (cytosol)
   Genes: lcl_NC_006958_1_prot_WP_003856418_1_1988 or lcl_NC_006958_1_prot_WP_011015582_1_2901
   Rhea 21541, 21540; KEGG R03509; MetaNetX MNXR103156

4. Indole-3-glycerol-phosphate synthase, EC 4.1.1.48
   H+ + 1-(2-Carboxyphenylamino)-1-deoxy-D-ribulose 5-phosphate -> C'-(3-Indolyl)-glycerol 3-phosphate + H2O + CO2  (cytosol)
   Genes: lcl_NC_006958_1_prot_WP_003856406_1_1983 or lcl_NC_006958_1_prot_WP_011015582_1_2901
   Rhea 23477, 23476; KEGG R03508; MetaNetX MNXR100814

5. Tryptophan synthase (indoleglycerol phosphate), EC 4.2.1.20
   C'-(3-Indolyl)-glycerol 3-phosphate + L-Serine -> Glyceraldehyde 3-phosphate + H2O + L-Tryptophan  (cytosol)
   Genes: lcl_NC_006958_1_prot_WP_004567953_1_2902 or (lcl_NC_006958_1_prot_WP_004567953_1_2902 and lcl_NC_006958_1_prot_WP_004567954_1_2903)
   Rhea 10535, 10533; KEGG R02722; MetaNetX MNXR104343

6. Tryptophan synthase (indoleglycerol phosphate), EC 4.1.2.8, 4.2.1.20
   C'-(3-Indolyl)-glycerol 3-phosphate -> Glyceraldehyde 3-phosphate + Indole  (cytosol)
   Genes: lcl_NC_006958_1_prot_WP_004567953_1_2902 or (lcl_NC_006958_1_prot_WP_004567953_1_2902 and lcl_NC_006958_1_prot_WP_004567954_1_2903)
   Rhea 14081, 14082; KEGG R02340; MetaNetX MNXR99889

7. Tryptophan synthase (indole), EC 4.2.1.122, 4.2.1.20
   Indole + L-Serine -> L-Tryptophan + H2O  (cytosol)
   Genes: lcl_NC_006958_1_prot_WP_004567953_1_2902 or (lcl_NC_006958_1_prot_WP_004567953_1_2902 and lcl_NC_006958_1_prot_WP_004567954_1_2903)
   Rhea 26436, 26435; KEGG R00674; MetaNetX MNXR104946

8. Histidinol-phosphate transaminase, EC 2.6.1.9
   L-Glutamate + 3-(Imidazol-4-yl)-2-oxopropyl phosphate -> 2-Oxoglutarate + L-Histidinol phosphate  (cytosol)
   Genes: lcl_NC_006958_1_prot_WP_011013481_1_218 or lcl_NC_006958_1_prot_WP_011014880_1_1993
   Rhea 23746, 23747; KEGG R03243; MetaNetX MNXR95852

9. Histidinol phosphate transaminase, EC 2.6.1.9
   L-Glutamate + 3-(Imidazol-4-yl)-2-oxopropyl phosphate <-> 2-Oxoglutarate + L-Histidinol phosphate  (cytosol)
   Genes: lcl_NC_006958_1_prot_WP_011013481_1_218
   Rhea 23746, 23747; KEGG R03243; MetaNetX MNXR95852

10. 3-deoxy-D-arabino-heptulosonate 7-phosphate synthetase, EC 2.5.1.54
   H2O + Phosphoenolpyruvate + D-Erythrose 4-phosphate -> 2-Dehydro-3-deoxy-D-arabino-heptonate 7-phosphate + Phosphate  (cytosol)
   Genes: lcl_NC_006958_1_prot_WP_003856581_1_2071 or lcl_NC_006958_1_prot_WP_011014031_1_962
   Rhea 14717, 14718; KEGG R01826; MetaNetX MNXR97218

11. 3-dehydroquinate synthase, EC 4.2.3.4
   2-Dehydro-3-deoxy-D-arabino-heptonate 7-phosphate -> Phosphate + 3-Dehydroquinate  (cytosol)
   Genes: lcl_NC_006958_1_prot_WP_011014486_1_1576
   Rhea 21970, 21969; KEGG R03083; MetaNetX MNXR97447

12. 3-dehydroquinate dehydratase, irreversible, EC 4.2.1.10
   3-Dehydroquinate -> 3-Dehydroshikimate + H2O  (cytosol)
   Genes: lcl_NC_006958_1_prot_WP_003860435_1_411
   Rhea 21098, 21099; KEGG R03084; MetaNetX MNXR97449

13. Shikimate dehydrogenase, EC 1.1.1.282, 1.1.1.25
   H+ + 3-Dehydroshikimate + NADPH <-> Shikimate + NADP+  (cytosol)
   Genes: lcl_NC_006958_1_prot_WP_011013640_1_412 or lcl_NC_006958_1_prot_WP_011014141_1_1099 or lcl_NC_006958_1_prot_WP_011014493_1_1584
   Rhea 17737, 17739; KEGG R02413; MetaNetX MNXR104378

14. Shikimate kinase, EC 2.7.1.71
   ATP + Shikimate -> H+ + ADP + Shikimate 5-phosphate  (cytosol)
   Genes: lcl_NC_006958_1_prot_WP_011014487_1_1577
   Rhea 13124, 13123; KEGG R02412; MetaNetX MNXR104379

15. 3-phosphoshikimate 1-carboxyvinyltransferase, EC 2.5.1.19
   Phosphoenolpyruvate + Shikimate 5-phosphate <-> 5-O-(1-Carboxyvinyl)-3-phosphoshikimate + Phosphate  (cytosol)
   Genes: lcl_NC_006958_1_prot_WP_011013873_1_739
   Rhea 21257, 21256; KEGG R03460; MetaNetX MNXR103226

16. Prephenate dehydrogenase, EC 1.3.1.12
   Prephenate + NAD+ -> NADH + 3-(4-Hydroxyphenyl)pyruvate + CO2  (cytosol)
   Genes: lcl_NC_006958_1_prot_WP_011013487_1_226
   Rhea 13872, 13871; KEGG R01728; MetaNetX MNXR103121

17. Prephenate dehydratase, EC 4.2.1.51, 4.2.1.91
   Prephenate + H+ -> H2O + CO2 + Phenylpyruvate  (cytosol)
   Genes: lcl_NC_006958_1_prot_WP_003862609_1_2768
   Rhea 21651, 21650; KEGG R01373; MetaNetX MNXR126086

18. 1-(5-phosphoribosyl)-5-[(5-phosphoribosylamino)methylideneamino)imidazole-4-carboxamide isomerase, EC 5.3.1.16
   1-(5-Phosphoribosyl)-5-[(5-phosphoribosylamino)methylideneamino]imidazole-4-carboxamide <-> 5-[(5-phospho-1-deoxyribulos-1-ylamino)methylideneamino]-1-(5-phosphoribosyl)imidazole-4-carboxamide  (cytosol)
   Genes: lcl_NC_006958_1_prot_WP_003856418_1_1988
   Rhea 15470, 15471; KEGG R04640; MetaNetX MNXR103169

Genes: lcl_NC_006958_1_prot_WP_003855176_1_2899, lcl_NC_006958_1_prot_WP_003855178_1_2900, lcl_NC_006958_1_prot_WP_011015581_1_2898, lcl_NC_006958_1_prot_WP_003856581_1_2071, lcl_NC_006958_1_prot_WP_011014031_1_962, lcl_NC_006958_1_prot_WP_011014486_1_1576, lcl_NC_006958_1_prot_WP_003860435_1_411, lcl_NC_006958_1_prot_WP_011013481_1_218, lcl_NC_006958_1_prot_WP_011014880_1_1993, lcl_NC_006958_1_prot_WP_003856406_1_1983, lcl_NC_006958_1_prot_WP_011015582_1_2901, lcl_NC_006958_1_prot_WP_011013487_1_226, lcl_NC_006958_1_prot_WP_003862609_1_2768, lcl_NC_006958_1_prot_WP_003856418_1_1988, lcl_NC_006958_1_prot_WP_011013873_1_739, lcl_NC_006958_1_prot_WP_011013640_1_412, lcl_NC_006958_1_prot_WP_011014141_1_1099, lcl_NC_006958_1_prot_WP_011014493_1_1584, lcl_NC_006958_1_prot_WP_011014487_1_1577, lcl_NC_006958_1_prot_WP_004567953_1_2902, lcl_NC_006958_1_prot_WP_004567954_1_2903

Subsystem: G cgb00400